Pathway: lipoprotein biosynthesis (diacylglyceryl transfer)
Organism: Marinomonas sp. (strain MWYL1)

Class: Protein modification

Member: Phosphatidylglycerol--prolipoprotein diacylglyceryl transferase, gene lgt (Mmwyl1_3746), UniProt A6W1R8, EC 2.5.1.145
  L-cysteinyl-[prolipoprotein] + a 1,2-diacyl-sn-glycero-3-phospho-(1'-sn-glycerol) = an S-1,2-diacyl-sn-glyceryl-L-cysteinyl-[prolipoprotein] + sn-glycerol 1-phosphate + H(+) [RHEA:56712]
  Location: Cell inner membrane; Multi-pass membrane protein
  Evidence for the pathway: by sequence model
